Organisms with evidence: Penicillium aethiopicum
Source: MetaCyc
The source copy stores no step order; order and directions below are inferred from shared metabolites.

Reaction steps:
1. acetyl-CoA + 6 malonyl-CoA + a soluble [acyl-carrier protein] + 6 H+ => a 1-(2,4-dihydroxy-6-methylphenyl)octane-1,3,5,7-tetrone-[acp] + 7 coenzyme A + 6 CO2 + H2O (EC 2.3.1.-)
   enzyme: 2-(2,4-dihydroxy-6-methylbenzoyl)benzene-1,3,5-triol synthase [Penicillium aethiopicum], encoded by GsfA (D7PI15)
   follows step 2
2. a 1-(2,4-dihydroxy-6-methylphenyl)octane-1,3,5,7-tetrone-[acp] => 2-(2,4-dihydroxy-6-methylbenzoyl)benzene-1,3,5-triol + a soluble [acyl-carrier protein] (EC 2.3.1.-)
   enzyme: 2-(2,4-dihydroxy-6-methylbenzoyl)benzene-1,3,5-triol synthase [Penicillium aethiopicum], encoded by GsfA (D7PI15)
3. S-adenosyl-L-methionine + 2-(2,4-dihydroxy-6-methylbenzoyl)benzene-1,3,5-triol => griseophenone D + S-adenosyl-L-homocysteine + H+ (EC 2.1.1.-)
   enzyme: 2-(2,4-dihydroxy-6-methylbenzoyl)benzene-1,3,5-triol 3-O-methyltransferase [Penicillium aethiopicum], encoded by GsfB (D7PI16)
4. S-adenosyl-L-methionine + griseophenone D => griseophenone C + S-adenosyl-L-homocysteine + H+ (EC 2.1.1.-)
   enzyme: griseophenone D 9-O-methyltransferase [Penicillium aethiopicum], encoded by GsfC (D7PI17)
5. griseophenone C + chloride + FADH2 + oxygen => griseophenone B + FAD + 2 H2O (EC 1.14.19.-)
   enzyme: griseophenone C halogenase [Penicillium aethiopicum], encoded by GsfI (D7PI14); cofactors: FADH2
6. griseophenone B + NADPH + H+ + oxygen => desmethyl-dehydro-griseofulvin + NADP+ + 2 H2O (EC 1.14.19.-)
   enzyme: griseophenone B synthase [Penicillium aethiopicum], encoded by GsfF (D7PI20)
7. S-adenosyl-L-methionine + desmethyl-dehydro-griseofulvin => dehydrogriseofulvin + S-adenosyl-L-homocysteine + H+ (EC 2.1.1.-)
   enzyme: desmethyl-dehydro-griseofulvin 5-O-methyltransferase [Penicillium aethiopicum], encoded by GsfD (D7PI18)
8. dehydrogriseofulvin + NADPH + H+ => griseofulvin + NADP+ (EC 1.3.1.-)
   enzyme: dehydrogriseofulvin reductase [Penicillium aethiopicum], encoded by GsfE (D7PI19); cofactors: NADPH
9. 2-(2,4-dihydroxy-6-methylbenzoyl)benzene-1,3,5-triol => norlichexanthone + H2O (spontaneous)
   follows step 2

Genes (7): GsfA, GsfB, GsfC, GsfI, GsfF, GsfD, GsfE

The pathway described above is: griseofulvin biosynthesis

Identifier: PWY-7653
Pathway class: Antibiotic Biosynthesis; Polyketide Biosynthesis
Expected taxonomic range: Fungi
